VEGF receptor-induced signaling pathway
Development of the anti-VEGF aptamer to a therapeutic agent for clinical ophthalmology. Cleber A Trujillo, et al. Clin Ophthalmol. 2007 Dec;1(4):393-402. PMC2704523, F2

VEGF receptor-induced signaling pathway. VEGF plays a key role in physiological blood vessel formation and pathological angiogenesis such as tumor growth and ischemic diseases. VEGF-dependent cell survival is mediated via phosphatidyl inositol-3-kinase (PI3K)-induced activation of the anti-apoptotic kinase Akt, which inhibits the protein Bad, leading to inhibition of caspase activity and also causes Ca2+-independent activation of nitric oxide synthetase (NOS) through phosphorylation. This pathway is necessary for cellular migration. A major mitogenic signaling mechanism for VEGF involves activation of phospholipase C (PLC-γ) resulting in hydrolysis of phosphatidylinositol 4,5-bisphosphate, production of inositol 1,4,5-trisphosphate (IP3) and diacylglycerol (DAG), and subsequent mobilization of intracellular Ca2+ and protein kinase C (PKC) activation. PKC mediates activation of extracellular signal regulated kinases (ERK) 1/2 via RAS, Raf-1 and MEK, mediating mitogenesis in association with mitogen-activated protein kinases (MAPK). Binding of the growth factor to its corresponding cell surface receptor (VEGFR) activates complex signal transduction pathways, involving changes in protein phosphorylation, ion fluxes, gene expression, protein synthesis and ultimately a biological response related with angiogenesis. Functional signaling converges at several points, emphasizing how signaling pathways are integrated to form signal transduction networks. For inhibition of this signaling pathway, the Pegaptanib binds to VEGF, blocking the formation of the complex VEGF-receptor and consequently inhibiting signal transduction and angiogenesis.Abbreviation: ER, endoplasmic reticulum.
